Enzyme: TRIM65
Organism: Homo sapiens
Modification: ubiquitination
Protein name: E3 ubiquitin-protein ligase TRIM65

Substrates and sites (the sources may list a subunit or partner of the modifying enzyme):
IFIH1: Lys743 [SIGNOR; PMID 28031478]